BTG2
Type: protein
Organism: Homo sapiens
Identifier: P78543
Protein name: Protein BTG2

Curated causal relations that act on it:
- AR (Androgen receptor) represses the expression of BTG2 by transcriptional regulation (indirect).
  Evidence (PMID 16281084; Homo sapiens, LNCaP cell): After AR antagonist flutamide treatment, three hundred and twenty-six genes (3.93%) expressed differentially, 97 down-regulated and 219 up-regulated. Among them, eight up-regulated genes might be cell cycle-related, namely CDC10, NRAS, BTG1, Wee1, CLK3, DKFZP564A122, CDKN1A and BTG2. The CDKN1A and BTG1 gene mRNA expression was confirmed to be higher in the experimental group by RT-PCR, while p53 mRNA expression had no significant changes.